Myeloid dendritic cells
Organism: Homo sapiens
Source: UniProt tissue, tissue

Members (3):
1. CD300H, IL1RL2, TLR8